Regulon: NsrR regulon
Species: Photobacterium profundum SS9
Database: RegPrecise 3
Biological process: Nitrosative stress response
Effector: Nitric oxide
Regulator family: Rrf2
Regulator locus tag: PBPRA3342
Regulog: NsrR - Vibrionales
Regulator type: Transcription factor
Regulation mode: repressor
Size: 6 genes in 5 operons
Method: comparative genomics reconstruction; positions are relative to the first gene's start codon

Regulated operons:
Operon norV-PBPRA1143
  Sites: CATGTATTATTTATACATG at -95 (score 5.7); CATGCATTCAAAATACGAG at -43 (score 4.6)
  norV (PBPRA1144): Anaerobic nitric oxide reductase flavorubredoxin
  PBPRA1143: Nitric oxide reductase FlRd-NAD(+) reductase (EC 1.18.1.-)
Operon tehB
  Site: GATGTATTATTTACACATC at -80 (score 5)
  tehB (PBPRA2631): putative tellurite resistance protein B
Operon nsrR
  Site: GTTATATTTATAATGCACC at -88 (score 5.1)
  nsrR (PBPRA3342): Nitrite-sensitive transcriptional repressor NsrR
Operon nnrS
  Site: GGTGTATCATTTATGCATG at -48 (score 5.1)
  nnrS (PBPRB0907): NnrS protein involved in response to NO
Operon hmp
  Site: GGTGCATTATAAATATAAC at -33 (score 5.1)
  hmp (PBPRA3343): Flavohemoprotein (Hemoglobin-like protein) (Flavohemoglobin) (Nitric oxide dioxygenase) (EC 1.14.12.17)
